FPL 64176
Canis lupus familiaris, Comparative Toxicogenomics Database, MeSH C071658

Effects on cell and tissue processes:
- FPL 64176 results in increased cardiac muscle contraction, in Blood Vessels (PMID 7685384)
- FPL 64176 results in increased regulation of blood pressure, in Blood Vessels (PMID 7685384)
- Nifedipine inhibits the reaction [FPL 64176 results in increased regulation of blood pressure], in Blood Vessels (PMID 7685384)
